Organism: Shewanella sp MR-4
Source: RegPrecise 3
Regulator type: Transcription factor
Regulation mode: repressor
Size: 2 genes in 1 operons
Method: comparative genomics reconstruction; positions are relative to the first gene's start codon

Regulated operons:
- grtP-garK. Site: TTTTGTGCACACGCACAAAA at -200 (score 6.7). Genes: grtP (Shewmr4_2518): D-glycerate transporter, GntP family; garK (Shewmr4_2519): Glycerate kinase (EC 2.7.1.31).

Regulon: SdaR regulon
Biological process: Glycerate utilization
Effector: Glycerate
Regulator family: SdaR
Regulator locus tag: Shewmr4_2516
Regulog: SdaR - Shewanellaceae
